Orc6 (MGI:MGI:1929285)
GO-CAM causal activity model. Organism: Mus musculus.

Annotated activities:
- Orc6 acts causally upstream of or within DNA-templated DNA replication (occurs in 1-cell stage embryo) [mutant phenotype: PMID 20219456]